Capza1 (MGI:MGI:106227)
Organism: Mus musculus
Type: Gene Ontology causal activity model

Annotated activities:
- Capza1 acts causally upstream of or within barbed-end actin filament capping [direct assay: PMID 17656356]
- Capza1 has protein binding; input Carmil2 [physical interaction: PMID 23793062]
Other statements:
- Capza1 (contributes to actin filament binding) [direct assay: PMID 17656356]
- Capza1 (contributes to protein binding (input Twf1)) [physical interaction: PMID 11604420]
- Capza1 (located in cell-cell junction) [direct assay: PMID 23793062]
- Capza1 (located in cortical cytoskeleton (part of erythrocyte)) [direct assay: PMID 18723693]
- Capza1 (located in membrane (part of erythrocyte)) [direct assay: PMID 18723693]
- Capza1 (part of F-actin capping protein complex) [direct assay: PMID 11604420]